Participants:
- (11Z)-octadecenoyl-CoA [(11Z)-octadecenoyl-CoA(4−)]: CHEBI:75121; formula C39H64N7O17P3S, charge -4; SMILES CCCCCC/C=C\CCCCCCCCCC(=O)SCCNC(=O)CCNC(=O)[C@H](O)C(C)(C)COP(=O)([O-])OP(=O)([O-])OC[C@H]1O[C@@H](n2cnc3c(N)ncnc32)[C@H](O)[C@@H]1OP(=O)([O-])[O-]
- oxidized [electron-transfer flavoprotein]: GENERIC:10685; reactive part FAD (CHEBI:57692)
- H(+) [hydron]: CHEBI:15378; formula H, charge 1; SMILES [H+]
- (2E,11Z)-octadecadienoyl-CoA [(2E,11Z)-octadecadienoyl-CoA(4−)]: CHEBI:76558; formula C39H62N7O17P3S, charge -4; SMILES CCCCCC/C=C\CCCCCCC/C=C/C(=O)SCCNC(=O)CCNC(=O)[C@H](O)C(C)(C)COP(=O)([O-])OP(=O)([O-])OC[C@H]1O[C@@H](n2cnc3c(N)ncnc32)[C@H](O)[C@@H]1OP(=O)([O-])[O-]
- reduced [electron-transfer flavoprotein]: GENERIC:10686; reactive part FADH2 (CHEBI:58307)
Reaction SMILES (left to right): CCCCCC/C=C\CCCCCCCCCC(=O)SCCNC(=O)CCNC(=O)[C@H](O)C(C)(C)COP(=O)([O-])OP(=O)([O-])OC[C@H]1O[C@@H](N2C=NC3=C2N=CN=C3N)[C@H](O)[C@@H]1OP(=O)([O-])[O-].CC1=CC2=C(C=C1C)N(C[C@H](O)[C@H](O)[C@H](O)COP(=O)([O-])OP(=O)([O-])OC[C@H]1O[C@@H](N3C=NC4=C3N=CN=C4N)[C@H](O)[C@@H]1O)C1=NC(=O)[N-]C(=O)C1=N2.[H+]>>CCCCCC/C=C\CCCCCCC/C=C/C(=O)SCCNC(=O)CCNC(=O)[C@H](O)C(C)(C)COP(=O)([O-])OP(=O)([O-])OC[C@H]1O[C@@H](N2C=NC3=C2N=CN=C3N)[C@H](O)[C@@H]1OP(=O)([O-])[O-].CC1=CC2=C(C=C1C)N(C[C@H](O)[C@H](O)[C@H](O)COP(=O)([O-])OP(=O)([O-])OC[C@H]1O[C@@H](N3C=NC4=C3N=CN=C4N)[C@H](O)[C@@H]1O)C1=C(N2)C(=O)NC(=O)N1
Status: preliminary, chemically balanced.

Enzymes curated in Swiss-Prot (13 proteins, 6 organisms):
- Bos taurus (Bovine): ACADVL, Very long-chain specific acyl-CoA dehydrogenase, mitochondrial (P48818; physiological direction left-to-right; by similarity)
- Homo sapiens (Human): ACADL, Long-chain specific acyl-CoA dehydrogenase, mitochondrial (P28330; physiological direction left-to-right; curator inference; PMID:17564966); ACADVL, Very long-chain acyl-CoA dehydrogenase, mitochondrial (P49748; physiological direction left-to-right; curator inference; PMID:17564966); ACAD9, Complex I assembly factor ACAD9, mitochondrial (Q9H845; physiological direction left-to-right; curator inference; PMID:16020546, PMID:17564966)
- Macaca fascicularis (Crab-eating macaque) (Cynomolgus monkey): ACADL, Long-chain specific acyl-CoA dehydrogenase, mitochondrial (Q60HI0; physiological direction left-to-right; by similarity); ACADVL, Very long-chain specific acyl-CoA dehydrogenase, mitochondrial (Q8HXY7; physiological direction left-to-right; by similarity)
- Mus musculus (Mouse): Acadvl, Very long-chain specific acyl-CoA dehydrogenase, mitochondrial (P50544; physiological direction left-to-right; by similarity); Acadl, Long-chain specific acyl-CoA dehydrogenase, mitochondrial (P51174; physiological direction left-to-right; by similarity); Acad9, Complex I assembly factor ACAD9, mitochondrial (Q8JZN5; physiological direction left-to-right; by similarity)
- Rattus norvegicus (Rat): Acad9, Complex I assembly factor ACAD9, mitochondrial (B1WC61; physiological direction left-to-right; by similarity); Acadl, Long-chain specific acyl-CoA dehydrogenase, mitochondrial (P15650; physiological direction left-to-right; by similarity); Acadvl, Very long-chain specific acyl-CoA dehydrogenase, mitochondrial (P45953; physiological direction left-to-right; by similarity)
- Sus scrofa (Pig): ACADL, Long-chain specific acyl-CoA dehydrogenase, mitochondrial (P79274; physiological direction left-to-right; by similarity)

Literature: PMID:26474213

These participants make up RHEA:83023: (11Z)-octadecenoyl-CoA + oxidized [electron-transfer flavoprotein] + H(+) = (2E,11Z)-octadecadienoyl-CoA + reduced [electron-transfer flavoprotein]
Gene Ontology function: GO:0004466 long-chain fatty acyl-CoA dehydrogenase activity
Comment: Inferred from experimental evidence in parent RHEA:17721.
Specific form of: a long-chain 2,3-saturated fatty acyl-CoA + oxidized [electron-transfer flavoprotein] + H(+) = a long-chain (2E)-enoyl-CoA + reduced [electron-transfer flavoprotein] (RHEA:17721)
